4-amino-4-deoxy-alpha-L-arabinose undecaprenyl phosphate biosynthesis in Shigella sonnei (strain Ss046)

Class: Glycolipid biosynthesis

Sub-pathway: 4-amino-4-deoxy-alpha-L-arabinose undecaprenyl phosphate from UDP-4-deoxy-4-formamido-beta-L-arabinose and undecaprenyl phosphate
Step 1 of 2: Undecaprenyl-phosphate 4-deoxy-4-formamido-L-arabinose transferase, gene arnC (SSON_2315), UniProt Q3YZV2, EC 2.4.2.53
  UDP-4-deoxy-4-formamido-beta-L-arabinose + di-trans,octa-cis-undecaprenyl phosphate = 4-deoxy-4-formamido-alpha-L-arabinopyranosyl di-trans,octa-cis-undecaprenyl phosphate + UDP [RHEA:27722]
  Location: Cell inner membrane; Multi-pass membrane protein
  Function: Catalyzes the transfer of 4-deoxy-4-formamido-L-arabinose from UDP to undecaprenyl phosphate. The modified arabinose is attached to lipid A and is required for resistance to polymyxin and cationic antimicrobial peptides.
  Evidence for the pathway: by sequence model
Step 2 of 2: Probable 4-deoxy-4-formamido-L-arabinose-phosphoundecaprenol deformylase ArnD, gene arnD (SSON_2317), UniProt Q3YZV0, EC 3.5.1.n3
  4-deoxy-4-formamido-alpha-L-arabinopyranosyl di-trans,octa-cis-undecaprenyl phosphate + H2O = 4-amino-4-deoxy-alpha-L-arabinopyranosyl di-trans,octa-cis-undecaprenyl phosphate + formate [RHEA:27734]
  Function: Catalyzes the deformylation of 4-deoxy-4-formamido-L-arabinose-phosphoundecaprenol to 4-amino-4-deoxy-L-arabinose-phosphoundecaprenol. The modified arabinose is attached to lipid A and is required for resistance to polymyxin and cationic antimicrobial peptides.
  Evidence for the pathway: by sequence model
